Pathway figure: Costunolide induced autophagy and apoptosis via ROS/JNK signaling pathway
Paper: Costunolide Induces Autophagy and Apoptosis by Activating ROS/MAPK Signaling Pathways in Renal Cell Carcinoma. Dian Fu, et al. Front Oncol. 2020;10:582273. PMC7649430, FIGURE 11
